Ficolin-2 (gene FCN2, UniProt Q15485, HMDBP07683, locus 9q34.3); also called 37 kDa elastin-binding protein, Collagen/fibrinogen domain-containing protein 2, EBP-37, Ficolin-B, Ficolin-beta, Hucolin, L-ficolin, Serum lectin p35

Organism: Homo sapiens
Location: Secreted
General function: Involved in receptor binding
Specific function: May function in innate immunity through activation of the lectin complement pathway. Calcium-dependent and GlcNAc- binding lectin. Enhances phagocytosis of S.typhimurium by neutrophils, suggesting an opsonic effect via the collagen region
Domains: Collagen; (PF01391), Fibrinogen_C (PF00147)

Associated metabolites
Calcium

Gene Ontology
Component: extracellular space; extracellular region part
Function: receptor binding; protein binding; binding
Process: signal transduction; regulation of cellular process; regulation of biological process; biological regulation

References
PMID 14702039, PMID 15489334, PMID 15164053, PMID 16959974, PMID 8884275, PMID 8576206, PMID 7498469, PMID 8586615, PMID 10679061